MNXR172619: reaction in the MetaNetX namespace

Reaction: Diglucosylglycerate + hexanoyl-CoA = Hexanoyl-diglucosylglycerate + CoA
Not balanced or not checked.
Compounds:
- Diglucosylglycerate (MNXM1100053; sabiorkM:30687)
- hexanoyl-CoA (MNXM1103616; chebi:62620), C27H42N7O17P3S, charge -4, SMILES CCCCCC(=O)SCCNC(=O)CCNC(=O)[C@H](O)C(C)(C)COP(=O)([O-])OP(=O)([O-])OC[C@H]1O[C@@H](N2C=NC3=C2N=CN=C3N)[C@H](O)[C@@H]1OP(=O)([O-])[O-]
- Hexanoyl-diglucosylglycerate (MNXM1100055; sabiorkM:30690)
- CoA (MNXM727276; chebi:57287), C21H32N7O16P3S, charge -4, SMILES CC(C)(COP(=O)([O-])OP(=O)([O-])OC[C@H]1O[C@@H](N2C=NC3=C2N=CN=C3N)[C@H](O)[C@@H]1OP(=O)([O-])[O-])[C@@H](O)C(=O)NCCC(=O)NCCS
EC numbers: 2.3.1

The same reaction in each source database:
- SABIO-RK 14795: Hexanoyl-CoA + Diglucosylglycerate = Coenzyme A + Hexanoyl-diglucosylglycerate
